Organism: Homo sapiens
Source: PhosphoSitePlus regulatory sites

Modified sites with a known effect (1):
- K19 monomethylation: CGNQIGAkFWEVISD | domain Tubulin | function: molecular association, regulation | protein binding: L3MBTL iso4 (induced) | PMID 23583077

Protein: TUBB4A (tubulin beta 4A class IVa)
Protein type: Cytoskeletal; Motility/polarity/chemotaxis
UniProt: P04350
